Pathway figure: Oncogenic EGFR signaling pathway in glioma
Paper: Clinical roles of EGFR amplification in diffuse gliomas: a real-world study using the 2021 WHO classification of CNS tumors. Hai Wang, et al. Front Neurosci. 2024;18(NA). PMC11002900, F1
Text mining of the figure suggests these Homo sapiens genes: EGFR, ZHX2, ARAF, BRAF, RAF1, KRAS, HRAS, NRAS, PIK3CA, PIK3CB, PIK3CD, PIK3CG, PIK3R3, PIK3R4, PIK3R5, PIK3R6, PIK3R1, PIK3R2, NFKB1, JAK1, JAK2, JAK3, TYK2, SOAT1, STAT1, STAT2, STAT3, STAT4, STAT6, STAT5A, STAT5B, AKT1, AKT2, AKT3, MAP2K7, MAP2K1, MAP2K2, EPHB2, MAPK1, MAPK3, MTOR, APRT, MFAP1

Caption: Oncogenic EGFR signaling pathway in glioma. EGFR, Epidermal growth factor receptor; EGFRvIII, Epidermal growth factor receptor variant III; RAS, a family of genes (HRAS, KRAS and NRAS) involved in signaling pathways of cell growth and death; RAF, Serine/threonine-protein kinases; MEK, Mitogen-activated protein kinase; ERK, Extracellular signal-regulated kinases; PI3K, Phosphoinositide 3-kinase; PIP3, Phosphatidylinositol (3,4,5)-trisphosphate; AKT, Protein kinase B; mTOR, mammalian target of rapamycin; NF-κB, Nuclear factor kappa-light-chain-enhancer of activated B cells; JAK/STAT, Janus kinase/signal transducers and activators of transcription; Amp, amplification
